Regulated entity: HES1
Type: protein
Organism: Homo sapiens
Identifier: Q14469
Protein name: Transcription factor HES-1

Curated causal relations that act on it:
GATA6 (Transcription factor GATA-6) increases the expression of HES1 (indirect).
  Evidence (PMID 24317510; Homo sapiens, CACO-2 cell): Many GATA6-dependent genes lacked nearby binding sites but several strongly dependent, synexpressed and GATA6-bound genes encode TFs such as MYC, HES1, RARB and CDX2.

IKK-complex (complex: IKBKB, CHUK, IKBKG) increases the expression of HES1 (indirect).
  Evidence (PMID 22056382; Homo sapiens): Tnf-α enhanced the transcriptional activity of a classical Notch target gene via Ikk2 by inducing histone H3 phosphorylation

RBPJ (Recombining binding protein suppressor of hairless) increases the expression of HES1 by binding.
  Evidence (PMID 10520600; Homo sapiens, neuron): These results indicate that the two Hes genes are essential effectors for the Notch pathway and that neuronal differentiation is controlled by the pathway Notch-Hes1/Hes5- Mash1.

ALK (ALK tyrosine kinase receptor) up-regulates the activity of HES1 by phosphorylation.
  Evidence (PMID 35640677; Homo sapiens): NPM-ALK also directly phosphorylates HES1 protein.

CCNC (Cyclin-C) increases the expression of HES1 by transcriptional regulation (indirect).
  Evidence (PMID 15546612; Homo sapiens): Cycc:cdk8 and cyct1:cdk9/p-tefb are recruited with notch and associated coactivators (mam, skip) to the hes1 promoter in signaling cells.

CCNT1 (Cyclin-T1) increases the expression of HES1 by transcriptional regulation (indirect).
  Evidence (PMID 15546612; Homo sapiens): Cycc:cdk8 and cyct1:cdk9/p-tefb are recruited with notch and associated coactivators (mam, skip) to the hes1 promoter in signaling cells.

CDK8 (Cyclin-dependent kinase 8) increases the expression of HES1 by transcriptional regulation (indirect).
  Evidence (PMID 15546612; Homo sapiens): Cycc:cdk8 and cyct1:cdk9/p-tefb are recruited with notch and associated coactivators (mam, skip) to the hes1 promoter in signaling cells.

CDK9 (Cyclin-dependent kinase 9) increases the expression of HES1 by transcriptional regulation (indirect).
  Evidence (PMID 15546612; Homo sapiens): Cycc:cdk8 and cyct1:cdk9/p-tefb are recruited with notch and associated coactivators (mam, skip) to the hes1 promoter in signaling cells.

CREB1 (Cyclic AMP-responsive element-binding protein 1) increases the expression of HES1 by transcriptional regulation (indirect).
  Evidence (PMID 14614508; Mus musculus, liver): HES-1 is a direct CREB target in vivo.

IKBKB (Inhibitor of nuclear factor kappa-B kinase subunit beta) increases the expression of HES1 by transcriptional regulation (indirect).
  Evidence (PMID 22056382; Homo sapiens): Tnf-α enhanced the transcriptional activity of a classical Notch target gene via Ikk2 by inducing histone H3 phosphorylation

MAML2 (Mastermind-like protein 2) increases the expression of HES1 by transcriptional regulation (indirect).
  Evidence (PMID 12386158; Homo sapiens): Similarly, maml1 and maml2 amplified notch ligand (both jagged2 and delta1)-induced transcription of the hes-1 gene, whereas maml3 displayed little effect.

NOTCH (protein family: NOTCH1, NOTCH2, NOTCH4, NOTCH3) increases the expression of HES1 by transcriptional regulation (indirect).
  Evidence (PMID 32195003; Homo sapiens): Notch signaling is initiated by the interaction of Notch ligands and receptors on adjacent cells, which further triggers two proteolytic cleavage events. The first cleavage releases a functional extracellular domain (NECD); the second cleavage, mediated by γ-secretase, releases the intracellular domain (NICD) into the cytoplasm. The NICD then translocates to the nucleus, binds to the transcription factor CBF/Su (H)/LAG-2 (CSL), and recruits Mastermind-like protein 1 and p300/CBP to induce transcription of Notch target genes, including Hes1, p21, Akt, cyclin D1, and mTOR

NOTCH1 (Neurogenic locus notch homolog protein 1) increases the expression of HES1 by transcriptional regulation (indirect).
  Evidence (PMID 19165418; Homo sapiens): Several lines of evidence have suggested that these genes are indeed direct notch target genes: a) the promoters of hes1, hes5 and hes7 as well as hey1, hey2 and heyl subfamily of hes, related with yrpw motif) can be activated by a constitutive active form of notch1.

NOTCH2 (Neurogenic locus notch homolog protein 2) increases the expression of HES1 by transcriptional regulation (indirect).
  Evidence (PMID 31801970; Homo sapiens, PANC-1 cell): The interaction of Notch2 and MDK was observed in vitro, with the treatment of Notch2–positive PDAC cells with soluble MDK resulting in Notch2 activation and linked to upregulation of Notch downstream targets (Hes-1 and NF-kB/RelA)

NOTCH3 (Neurogenic locus notch homolog protein 3) increases the expression of HES1 by transcriptional regulation (indirect).
  Evidence (PMID 21743488; Homo sapiens, breast cancer cell): We demonstrate that her2 overexpression in this cellular model of dcis drives transcriptional upregulation of multiple components of the notch survival pathway. Importantly, luminal filling required upregulation of a signaling pathway comprising notch3, its cleaved intracellular domain and the transcriptional regulator hes1.

NfKb-p65/p50 (complex: NFKB1, RELA) up-regulates the quantity of HES1 by transcriptional regulation (indirect).
  Evidence (PMID 24300895; Homo sapiens, U2-OS cell): These data indicate that basal NFκB activity at the conserved +26/+34 site of the HES1 gene promotes its expression, and that glucocorticoids can silence HES1 by inhibiting this activity.

RBPJ (Recombining binding protein suppressor of hairless) up-regulates the quantity of HES1 by transcriptional regulation.
  Evidence (PMID 10066785; Mus musculus, C2C12 cell): ligand-induced Notch signaling up-regulated HES1 mRNA expression within 1h and subsequently reduced expression of MyoD mRNA

RBPJ/NOTCH (complex: NOTCH1, RBPJ, NOTCH) increases the expression of HES1 by transcriptional regulation.
  Evidence (PMID 7566092; Homo sapiens): Here we show that activated forms of mNotch associate with the human analogue of Su(H), KBF2/RBP-J kappa (refs 8,9) and act as transcriptional activators through the KBF2-binding sites of the HES-1 promoter.

TNF (Tumor necrosis factor) increases the expression of HES1 by transcriptional regulation (indirect).
  Evidence (PMID 22190977; Homo sapiens, rheumatoid arthritis disease specific synovial fibroblast): Exposure of RA FLSs to TNF-α (10 ng/ml) led to increase of Hes-1, a target gene of Notch signaling, and a marked upregulation of Notch 2, Delta-like 1, and Delta-like 3 mRNA levels.

GNAO1 (Guanine nucleotide-binding protein G(o) subunit alpha) down-regulates HES1.
  Evidence (PMID 39580518; Homo sapiens, GSC cell line): GNAO1 overexpression enhances GSC differentiation by downregulating neural progenitor gene HES1

PRKCA (Protein kinase C alpha type) down-regulates the activity of HES1 by phosphorylation at Ser38 (ASEHRKSsKPIMEKR), Ser37 (TASEHRKsSKPIMEK).
  Evidence (PMID 9389649; in vitro): Endogenous HES-1 DNA-binding activity is post-translationally inhibited during NGF signaling in vivo, and phosphorylation of PKC consensus sites in the HES-1 DNA-binding domain inhibits DNA binding by purified HES-1 in vitro.

HDAC1 (Histone deacetylase 1) down-regulates the quantity of HES1 by transcriptional regulation (indirect).
  Evidence (PMID 18762022; Mus musculus): These data suggest that the GR recruits cellular HDAC activities to the Hes1 promoter, thereby conferring transcriptional repression in response to GC signaling.

LMO3 (LIM domain only protein 3) represses the expression of HES1 by transcriptional regulation (indirect).
  Evidence (PMID 21573214; Homo sapiens): Luciferase reporter assay demonstrated that the co-expression of LMO3 and HEN2 attenuates HES1 (a negative regulator for Mash1)-dependent reduction of luciferase activity driven by the Mash1 promoter.

MYT1L (Myelin transcription factor 1-like protein) represses the expression of HES1 by transcriptional regulation.
  Evidence (PMID 28379941; Mus musculus, MEF cell): ChIP–seq experiments showed that 80% of Myt1l targets, including the transcription factor Hes1, were co-bound by the repressive Sin3b–HDAC1 complex early during reprogramming

NHLH2 (Helix-loop-helix protein 2) represses the expression of HES1 by transcriptional regulation (indirect).
  Evidence (PMID 21573214; Homo sapiens): Luciferase reporter assay demonstrated that the co-expression of LMO3 and HEN2 attenuates HES1 (a negative regulator for Mash1)-dependent reduction of luciferase activity driven by the Mash1 promoter.